White shellac (JP18)
KEGG drug D06509

Properties
  Source: Laccifer lacca KERR

Efficacy
  Pharmaceutic aid (coating agent)

Classification
  Crude drugs > Animals > Insects
  Drugs listed in the Japanese Pharmacopoeia > Chemicals

Cross-references
  PubChem: 47208165
